Pathway figure: Leveraging metabolic modeling to identify functional metabolic alterations associated with COVID-19 disease severity
Paper: Leveraging metabolic modeling to identify functional metabolic alterations associated with COVID-19 disease severity. L. R. Dillard, et al. Metabolomics. 2022;18(7):51. PMC9273921, F4

Caption: Metabolic pathway p-values are assigned based on how significantly the identified metabolites indicate pathway enrichment. a Metabolic pathways associated with non-severe COVID-19 metabolite predictors. Tryptophan metabolism and melatonin synthesis (FDR = 0.07). b Metabolic pathways associated with severe COVID-19 metabolite predictors. 19 disease sev (FD R = 0.28)
